RHOA: innate immunity interactions
Curated in InnateDB. Organism: Homo sapiens.

AKAP13 interacts with RHOA (physical association). coimmunoprecipitation, epithelial cell, embryonic kidney cell line, PMID 19696020; affinity chromatography technology, PMID 11696353
RHOA interacts with ARHGDIA (physical association). affinity chromatography technology, PMID 17353931; affinity chromatography technology, PMID 11149925; two hybrid, PMID 11368848; affinity chromatography technology, PMID 20628200; two hybrid, PMID 25416956
RHOA interacts with FAM65B (physical association). two hybrid, PMID 25416956
RHOA interacts with IKZF3 (physical association). two hybrid, PMID 25416956
RHOA interacts with RTKN (physical association). gst pull down, myeloblast, promyelocytic leukemia cell line, PMID 16449524; pull down, PMID 12593858; affinity chromatography technology, PMID 15467718; affinity chromatography technology, PMID 15652748; affinity chromatography technology, PMID 15889147; affinity chromatography technology, PMID 15834426; affinity chromatography technology, PMID 15766663
RHOA interacts with TRIP6 (physical association). two hybrid, PMID 25416956
RHOA physically interacts with RAP1GDS1 (physical interaction). two hybrid, PMID 11948427; pull down, PMID 11948427